Reaction: 4-Trimethylammoniobutanal + Glycine <=> (3S)-3-Hydroxy-N6,N6,N6-trimethyl-L-lysine
KEGG reaction R03284

Equation
4-Trimethylammoniobutanal + Glycine <=> (3S)-3-Hydroxy-N6,N6,N6-trimethyl-L-lysine

Compounds
- Glycine (C00037, C2H5NO2)
- 4-Trimethylammoniobutanal (C01149, C7H16NO)
- (3S)-3-Hydroxy-N6,N6,N6-trimethyl-L-lysine (C01259, C9H21N2O3)

Substrate-product pairs
- Glycine / (3S)-3-Hydroxy-N6,N6,N6-trimethyl-L-lysine (RC00312)
- 4-Trimethylammoniobutanal / (3S)-3-Hydroxy-N6,N6,N6-trimethyl-L-lysine (RC00721)

Pathways
- Lysine degradation (map00310)
- Metabolic pathways (map01100)

Enzymes
- (EC 4.1.2.-)

Comment
- 3-hydroxy-6-N-trimethyllysine aldolase

Cross-references
- RHEA: 79698
